Docirbrutinib
KEGG drug group DG03356

[Class]
* Antineoplastic
* DG01918  Tyrosine kinase inhibitor
* DG02022  BTK inhibitor

[Members]
* D13142  Docirbrutinib (USAN/INN)
* D13143  Docirbrutinib mesylate (USAN)
